Adh5 (MGI:MGI:87929)
Organism: Mus musculus
Type: Gene Ontology causal activity model

Annotated activities:
- Adh5 has S-(hydroxymethyl)glutathione dehydrogenase [NAD(P)+] activity [PMID 15919956]
- Adh5 acts causally upstream of or within respiratory system process [PMID 15919956]
- Adh5 acts causally upstream of or within retinoid metabolic process [PMID 12027900]
- Adh5 acts causally upstream of or within response to nitrosative stress [PMID 14980227]
- Adh5 acts causally upstream of or within response to lipopolysaccharide [PMID 14980227]
- Adh5 acts causally upstream of or within peptidyl-cysteine S-nitrosylation [PMID 14980227]
- Adh5 acts causally upstream of or within formaldehyde catabolic process [PMID 10358022]
- Adh5 acts causally upstream of or within positive regulation of blood pressure [PMID 14980227]